Ortholog: anabaenopeptin synthetase AptD
KEGG ortholog K28597
Symbol: aptD

Functional classification
* KEGG Orthology (KO) > Brite Hierarchies > Protein families: metabolism > Polyketide biosynthesis proteins
* Polyketide biosynthesis proteins > Nonribosomal peptide synthetase (NRPS) > Linear NRPS > Anabaenopeptin synthetase

Cross-references
* COG: COG1020

References
* Rouhiainen L et al. Two alternative starter modules for the non-ribosomal biosynthesis of specific anabaenopeptin variants in Anabaena (Cyanobacteria). Chem Biol 17:265-73 (2010) PMID:20338518
